Organism: Homo sapiens
Source: scConnect, family

Members (2):
- FKBP1A, PPIA

Category: 5.2.-.- Cis-trans-isomerases